Cytochalasin D
organism not stated, Comparative Toxicogenomics Database, MeSH D015638

Cytochalasin D results in decreased susceptibility to protein:
- EGF (PMID 21794976)
